Signaling pathways of proteins with different concentration
Freezability biomarkers in bull epididymal spermatozoa. Do-Yeal Ryu, et al. Sci Rep. 2019;9:12797. PMC6728342, Figure 4

Signaling pathways of proteins with different concentration. Protein-protein interactions, cellular regulation, and associated diseases related to proteins were illustrated by Pathway Studio Program.

Candidate Homo sapiens genes, from OCR of the figure and alias matching: PIK3R3, PIK3R5, PRKAR1B, PIK3CB, PIK3CD, PIK3CG, PRKACG, PRKAR1A, PRKACA, PRKACB, PRKAR2B, PRKAR2A, PIK3R6, PIK3R4, PIK3CA, VDAC2
